Role of Platelet-Derived Transforming Growth FactorB1 and Reactive Oxygen Species in Radiation-Induced Organ Fibrosis
Role of Platelet-Derived Transforming Growth Factor-β1 and Reactive Oxygen Species in Radiation-Induced Organ Fibrosis. Jasimuddin Ahamed, et al. Antioxid Redox Signal. 2017 Nov 1;27(13):977-988. PMC5649128, F3

Activation of latent TGF-β1 by shear and oxidative stressors, and its regulation by endogenous factors. (A) Several interventions, including modulating redox pathways involving Nrf2 with N-acetylcysteine (NAC), glutathione reductase (GSH), nitric oxide (NO), and carbon monoxide (CO), can modify TGF-β1 by sulfation. Nrf2 is a key regulator of the expression of genes coding for many anti-oxidant and anti-inflammatory proteins, and in endothelial cells the Nrf2 pathway serves as a mechanosensitive transcriptional regulator of redox signaling. (B) The functions of Nrf2 are mimicked by one of its major dependent proteins, HO-1, which acts through induction of heme, biliverdin, and bilirubin, and endogenous CO. Nrf2, nuclear factor erythroid 2-related factor.
